LINC00235 (Homo sapiens): relations recorded in Comparative Toxicogenomics Database

LINC00235 is affected by aristolochic acid A [PMID 33212167]; bisphenol A [PMID 27685785]; valproic acid [PMID 29154799].